Cilastatin, Imipenem Drug Combination
Rattus norvegicus, Comparative Toxicogenomics Database, MeSH D000077728

Cilastatin, Imipenem Drug Combination results in increased expression of protein:
- Bax, Bcl2, Il1b (PMID 30721722)

Cilastatin, Imipenem Drug Combination results in decreased activity of protein:
- Cat (PMID 29775647)

Cilastatin, Imipenem Drug Combination results in increased activity of protein:
- Cat (PMID 30721722)

Effects on cell and tissue processes:
- Cilastatin, Imipenem Drug Combination results in decreased alkaline phosphatase activity, in Plasma (PMID 29775647)
- Cilastatin, Imipenem Drug Combination affects creatinine metabolic process, in Plasma (PMID 29775647)
- Cilastatin, Imipenem Drug Combination results in decreased glutathione hydrolase activity, in Plasma (PMID 29775647)
- Cilastatin, Imipenem Drug Combination results in decreased glutathione peroxidase activity, in Kidney (PMID 29775647)
- Cilastatin, Imipenem Drug Combination results in increased lipid catabolic process, in Kidney (PMID 29775647)
- Cilastatin, Imipenem Drug Combination results in increased lipid oxidation, in Testis (PMID 30721722)
- [Cilastatin, Imipenem Drug Combination results in increased lipid oxidation] which results in increased abundance of Malondialdehyde, in Testis (PMID 30721722)
- Cilastatin, Imipenem Drug Combination results in increased negative regulation of flagellated sperm motility, in Epididymis (PMID 30721722)
- Cilastatin, Imipenem Drug Combination results in increased negative regulation of organ growth, in Testis (PMID 30721722)
- Cilastatin, Imipenem Drug Combination results in increased negative regulation of organ growth, in Epididymis (PMID 30721722)
- Cilastatin, Imipenem Drug Combination results in increased negative regulation of organ growth, in Seminal Vesicles (PMID 30721722)
- Cilastatin, Imipenem Drug Combination results in increased negative regulation of testosterone secretion, in Serum (PMID 30721722)
- Cilastatin, Imipenem Drug Combination results in increased positive regulation of superoxide dismutase activity, in Testis (PMID 30721722)
- Cilastatin, Imipenem Drug Combination results in increased protein oxidation, in Kidney (PMID 29775647)
- Cilastatin, Imipenem Drug Combination results in increased protein oxidation, in Testis (PMID 30721722)
- Cilastatin, Imipenem Drug Combination results in decreased spermatogenesis, in Testis (PMID 30721722)
- Cilastatin, Imipenem Drug Combination results in decreased superoxide dismutase activity, in Plasma (PMID 29775647)
- Cilastatin, Imipenem Drug Combination results in decreased superoxide dismutase activity, in Kidney (PMID 29775647)
- Cilastatin, Imipenem Drug Combination results in increased urea cycle, in Plasma (PMID 29775647)
